Receptor: Lingo1
Organism: Rattus norvegicus

Ligands in cell-cell communication lists:
1. Lingo1: listed by ConnectomeDB2025; PMID 22514275
2. Omg: listed by ConnectomeDB2025; inferred from the human pair; PMID 14966521
3. Rtn4 (Reticulon-4): listed by ConnectomeDB2025; inferred from the human pair; PMID 15694322